phenylacetate-CoA ligase
KEGG ortholog K01912
Symbol: paaK
EC: 6.2.1.30

Reactions catalysed
ATP + Phenylacetic acid + CoA <=> AMP + Diphosphate + Phenylacetyl-CoA (R02539)

Pathways
Phenylalanine metabolism (map00360)
Metabolic pathways (map01100)
Microbial metabolism in diverse environments (map01120)
Biofilm formation - Vibrio cholerae (map05111)

Modules
Phenylacetate degradation, phenylaxetate => acetyl-CoA/succinyl-CoA (M00878)

Functional classification
Enzymes > 6. Ligases > 6.2  Forming carbon-sulfur bonds > 6.2.1  Acid-thiol ligases > 6.2.1.30  phenylacetate---CoA ligase

Genes in model organisms
Escherichia coli K-12 MG1655: paaK

Cross-references
COG: COG1541
GO: 0047475

References
Minambres B et al. Molecular cloning and expression in different microbes of the DNA encoding Pseudomonas putida U phenylacetyl-CoA ligase. Use of this gene to improve the rate of benzylpenicillin biosynthesis in Penicillium chrysogenum. J Biol Chem 271:33531-8 (1996) PMID:8969218
Ferrandez A et al. Catabolism of phenylacetic acid in Escherichia coli. Characterization of a new aerobic hybrid pathway. J Biol Chem 273:25974-86 (1998) PMID:9748275
